MNXR163972: long-chain fatty acid adenylyltransferase FadD28

Reaction: diphosphate (MNXM11) + AMP (MNXM728294) + a long-chain acyl-[(phenol)carboxyphthiodiolenone synthase] (MNXM743916) = ATP (MNXM3) + a holo-[mycocerosic acid synthase] (MNXM62610) + a long-chain fatty acid (MNXM726854)
Not balanced or not checked.
Compounds:
- diphosphate (MNXM11; chebi:33019), HO7P2, charge -3, SMILES [H]OP(=O)([O-])OP(=O)([O-])[O-]
- AMP (MNXM728294; chebi:456215), C10H12N5O7P, charge -2, SMILES NC1=NC=NC2=C1N=CN2[C@@H]1O[C@H](COP(=O)([O-])[O-])[C@@H](O)[C@H]1O
- a long-chain acyl-[(phenol)carboxyphthiodiolenone synthase] (MNXM743916; metacycM:Long-Chain-acyl-PpsAE), C27H48N3O9PS*3, charge -1, SMILES [*]CCCCCCCCCCCCC(=O)SCCNC(=O)CCNC(=O)[C@H](O)C(C)(C)COP(=O)([O-])OC[C@H](N[*])C([*])=O
- ATP (MNXM3; chebi:30616), C10H12N5O13P3, charge -4, SMILES NC1=NC=NC2=C1N=CN2[C@@H]1O[C@H](COP(=O)([O-])OP(=O)([O-])OP(=O)([O-])[O-])[C@@H](O)[C@H]1O
- a holo-[mycocerosic acid synthase] (MNXM62610; metacycM:MAS), C14H25N3O8PS*2, charge -1, SMILES [*]N[C@@H](COP(=O)([O-])OCC(C)(C)[C@@H](O)C(=O)NCCC(=O)NCCS)C([*])=O
- a long-chain fatty acid (MNXM726854; metacycM:Long-Chain-Fatty-Acids), C13H24O2*, charge -1, SMILES [*]CCCCCCCCCCCCC(=O)[O-]
EC numbers: 6.2.1.49 (long-chain fatty acid adenylyltransferase FadD28)

The same reaction in each source database:
- MetaCyc RXN-18531: a long-chain fatty acid + ATP + a holo-[mycocerosic acid synthase] => a long-chain fatty acyl-[mycocerosic acid synthase] + diphosphate + AMP
